TERT: innate immunity interactions
Curated in InnateDB. Organism: Homo sapiens.

- ABL1 interacts with TERT (physical association). coimmunoprecipitation, epithelial cell, embryonic kidney cell line, PMID 10837221; anti tag coimmunoprecipitation, epithelial cell, embryonic kidney cell line, PMID 10837221
- MCRS1 interacts with TERT (physical association). affinity chromatography technology, PMID 15044100; anti tag coimmunoprecipitation, epithelial cell, embryonic kidney cell line, PMID 15044100; pull down, epithelial cell, embryonic kidney cell line, PMID 15044100
- MTOR interacts with TERT (physical association). affinity chromatography technology, PMID 15843522; coimmunoprecipitation, natural killer cell, lymphoma cell line, PMID 15843522
- Phosphorylation of TERT by ABL1 (phosphorylation reaction; ABL1 as enzyme, TERT as enzyme target). protein kinase assay, epithelial cell, embryonic kidney cell line, PMID 10837221
- Phosphorylation of TEP1 by TERT (phosphorylation reaction; TERT as enzyme, TEP1 as enzyme target). coimmunoprecipitation, carcinoma cell, PMID 9837921
- RPS6KB1 interacts with TERT (physical association). affinity chromatography technology, PMID 15843522; coimmunoprecipitation, natural killer cell, lymphoma cell line, PMID 15843522
- TERT interacts with AKT1 (physical association). anti bait coimmunoprecipitation, PMID 18775701; affinity chromatography technology, PMID 15843522; affinity chromatography technology, PMID 18775701; coimmunoprecipitation, natural killer cell, lymphoma cell line, PMID 15843522
- TERT interacts with CIB1 (physical association). affinity chromatography technology, PMID 15190070; two hybrid, PMID 15190070; pull down, epithelial cell, large cell lung cancer cell line, PMID 15190070
- TERT interacts with HSP90AA1 (physical association). affinity chromatography technology, PMID 12586360; affinity chromatography technology, PMID 15843522; affinity chromatography technology, PMID 20959453; affinity chromatography technology, PMID 19751963; coimmunoprecipitation, umbilical vein endothelial cell, PMID 12586360; coimmunoprecipitation, natural killer cell, lymphoma cell line, PMID 15843522
- TERT interacts with PINX1 (physical association). affinity chromatography technology, PMID 11701125; anti tag coimmunoprecipitation, PMID 15381700; coimmunoprecipitation, epithelial cell, connective tissue, PMID 11701125